Organism: Escherichia coli K-12 MG1655
General function: response to osmotic stress
Specific function: Mechanosensitive channel of miniconductance that confers protection against mild hypoosmotic shock. Overexpression confers protection against severe shocks.

Gene Ontology
Function: cellular response to osmotic stress; integral component of membrane; ion transmembrane transport; mechanically-gated ion channel activity; plasma membrane; response to osmotic stress

Protein: Miniconductance mechanosensitive channel YbdG (ybdG, b0577, UniProt P0AAT4)